MNXR184960: reaction in the MetaNetX namespace

Reaction: 2 FADH2 (MNXM1105762) + 4 H(+) (MNXM1) + 2,6-dichlorohydroquinone (MNXM2466) + O2 (MNXM735438) = 2 FAD (MNXM1364149) + 6-Chlorobenzene-1,2,4-triol (MNXM5023) + chloride (MNXM735978) + H2O (WATER)
Mass and charge balanced.
Compounds:
- FADH2 (MNXM1105762; chebi:58307), C27H33N9O15P2, charge -2, SMILES CC1=CC2=C(C=C1C)N(C[C@H](O)[C@H](O)[C@H](O)COP(=O)([O-])OP(=O)([O-])OC[C@H]1O[C@@H](N3C=NC4=C3N=CN=C4N)[C@H](O)[C@@H]1O)C1=C(N2)C(=O)NC(=O)N1
- H(+) (MNXM1; mnx:PROTON), H, charge 1, SMILES [H+]
- 2,6-dichlorohydroquinone (MNXM2466; chebi:141024), C6H3Cl2O2, charge -1, SMILES [O-]C1=C(Cl)C=C(O)C=C1Cl
- O2 (MNXM735438; chebi:15379), O2, charge 0, SMILES O=O
- FAD (MNXM1364149; chebi:57692), C27H33N9O15P2, charge 0, SMILES CC1=CC2=C(C=C1C)N(C[C@H](O)[C@H](O)[C@H](O)COP(=O)(O)OP(=O)(O)OC[C@H]1O[C@@H](N3C=NC4=C3N=CN=C4N)[C@H](O)[C@@H]1O)C1=NC(=O)NC(=O)C1=N2
- 6-Chlorobenzene-1,2,4-triol (MNXM5023; chebi:2177), C6H5ClO3, charge 0, SMILES OC1=CC(O)=C(O)C(Cl)=C1
- chloride (MNXM735978; chebi:17996), Cl, charge -1, SMILES [Cl-]
- H2O (WATER; mnx:WATER), H2O, charge 0, SMILES [H]O[H]

The same reaction in each source database:
- ModelSEED rxn43095: O2 + 2 FADH2 + 2,6-Dichlorohydroquinone = H2O + 2 FAD + Cl- + 6-Chlorohydroxyquinol
